A drug group

## Class
- Metabolizing enzyme substrate
- DG01633  CYP3A/CYP3A4 substrate

This drug group is Cabazitaxel.
KEGG drug group DG00695

## Members
- D09755  Cabazitaxel (USAN/INN)
- D10452  Cabazitaxel acetonate (JAN)  <JP/US>

## Comment
- ATC code: L01CD04
